Biosynthetic pathway of SDG
Secoisolariciresinol Diglucoside of Flaxseed and Its Metabolites: Biosynthesis and Potential for Nutraceuticals. Parfait Kezimana, et al. Front Genet. 2018;9:641. PMC6299007, F1

Biosynthetic pathway of SDG. Phenylpropanoid pathway (yellow): PAL, phenylalanine ammonium lyase; C4H, cinnamate 4- hydroxylase; COMT, caffeic acid O-methyltransferase; 4CL, 4-coumarate:CoA ligase; CCR, cinnamoyl-CoA reductase; CAD, cinnamyl alcohol dehydrogenase; SAD, sinapyl alcohol dehydrogenase. Stereospecific coupling (blue); DIR, dirigent proteins. Biosynthesis of dibenzylbutane lignans (pink); PLR, pinoresinol/lariciresinol reductase; SDH, secoisolariciresinol dehydrogenase. Glycosylation of SECO (green); UGT74S1, UGT74S3, UGT74S4, uridine glucosyltransferases (UGTs).

Automatic matches of the figure's words to Mus musculus gene names (unchecked): oh, Hh3, Cad, Hc, Comt, Och
